Organism: Homo sapiens
Source: PhosphoSitePlus regulatory sites

Modified sites with a known effect (2):
- Y312 phosphorylation: SQSRQGGySMHQLQG | function: molecular association, regulation; intracellular localization | protein binding: GBF1 (induced) | note: relocalization of ER chaperones | PMID 29654145
- Y767 phosphorylation: RDKQRLSyGAFTNQI | process: cell motility, induced | PMID 25682866

Protein: ASAP1 (ArfGAP with SH3 domain, ankyrin repeat and PH domain 1)
Protein type: GAP; GAP, ARF; Motility/polarity/chemotaxis
UniProt: Q9ULH1
